glucocorticoid biosynthesis (MetaCyc pathway; reactions matched in BKMS-react)

- steroid 11beta-monooxygenase (EC 1.14.15.4) [Homo sapiens CYP11B1, CYP11B2; Mus musculus Cyp11b2]: 17alpha,21-dihydroxy-pregn-4-ene-3,20-dione + reduced adrenal ferredoxin + O2 = 11beta,17alpha,21-trihydroxy-pregn-4-ene-3,20-dione + oxidized adrenal ferredoxin + H2O
   note: natural substrates, generic
   ids: MetaCyc RXN66-357; BRENDA BS186773,BS425303
- steroid 17alpha-monooxygenase (EC 1.14.14.19) [Homo sapiens CYP17A1; Mus musculus Cyp17a1]: progesterone + dioxygen + reduced [NADPH-hemoprotein reductase] = 17-alpha-hydroxyprogesterone + oxidized [NADPH-hemoprotein reductase] + H2O
   note: natural substrates, generic, protein
   ids: MetaCyc RXN66-355
- steroid 21-monooxygenase (EC 1.14.14.16) [Homo sapiens CYP21A2; Mus musculus Cyp21]: 17-alpha-hydroxyprogesterone + reduced [NADPH-hemoprotein reductase] + dioxygen = 11-desoxycortisol + oxidized [NADPH-hemoprotein reductase] + H2O
   note: natural substrates, generic, protein
   ids: MetaCyc RXN66-356
- no enzyme assigned: 11-desoxycortisol = 11-desoxycortisol
   note: natural substrates
   ids: MetaCyc TRANS-RXN-420
Gene names in square brackets are Swiss-Prot proteins with that EC number.